VULM 1457
Homo sapiens, Comparative Toxicogenomics Database, MeSH C505646

VULM 1457 results in decreased expression of protein:
- ACKR5 (PMID 16474185)

Interactions in context:
- 3-(4-methylphenylsulfonyl)-2-propenenitrile inhibits the reaction [VULM 1457 results in decreased expression of ACKR5 protein] (PMID 16474185)
- VULM 1457 inhibits the reaction [Oxygen deficiency results in increased expression of ACKR5 protein] (PMID 16474185)
- VULM 1457 inhibits the reaction [Oxygen deficiency results in increased expression of ADM2 mRNA] (PMID 16474185)
